Candidate Homo sapiens genes, from OCR of the figure and alias matching: RAC1, MTOR, ULK1, ATG13, ATG5, ATG7

Caption: Ras-mediated upregulation (green) or downregulation (red) of autophagy is depicted in the scheme. Ras can promote autophagy via the Rac1/MKK7/JNK pathway and subsequent upregulation of Atg5/Atg7 [, ]. Ras was also shown to induce autophagy through the Raf-1/MEK1/2/ERK pathway which inhibits the binding of Bcl-2/Mcl-1 to beclin 1 leading to the formation of the class III PI3K complex [, ], or in a GAIP-mediated manner []. Inhibition of autophagy by Ras is mediated by the activation of the class I PI3K/Akt/mTOR1 pathway and subsequent inhibition of the ULK1/Atg13/FIP200 complex [, ]. Autophagy induced by Ras can, in turn, affect tumor progression by modulating cell death, cell proliferation, mitochondrial integrity and sensitivity to matrix detachment and metabolic stress.
Paper: Ras and autophagy in cancer development and therapy. Eran Schmukler, et al. Oncotarget. 2014 Feb;5(3):577-586. PMC3996671, F1
Pathway figure: Ras and autophagy in cancer development and therapy
